Candidate Homo sapiens genes, from OCR of the figure and alias matching: TLR4, MYD88, HMGB1, IL1B

Caption: Structure and treatment strategy of TAT-CLs-DHA/siRNA. The mechanism of TAT-CLs-DHA/siRNA is to inhibit the TLR4 signaling pathway to therapy LN. The therapy was based on a synergistic effect involving the HMGB1 siRNA and DHA which the siRNA binds to HMGB1 mRNA and the DHA act on the TLR4 signal pathway of immune cell.
Paper: Co-Delivery Of Dihydroartemisinin And HMGB1 siRNA By TAT-Modified Cationic Liposomes Through The TLR4 Signaling Pathway For Treatment Of Lupus Nephritis. Lu Diao, et al. Int J Nanomedicine. 2019;14:8627-8645. PMC6839745, Scheme 1
Pathway figure: Structure and treatment strategy of TAT-CLs-DHA/siRNA
